CreC sensory histidine kinase - phosphorylated (Sensor protein creC, creC, UniProt P08401)

Organism: Escherichia coli K-12
Cofactors: Phosphate
EC: 2.7.13.3
Copies in the complex: 2

Function
Signal transduction mechanisms. Member of the two-component regulatory system creC/creB involved in catabolic regulation. CreC may function as a membrane- associated protein kinase that phosphorylates creB in response to environmental signals. CreC can also phosphorylate phoB.

Reactions it takes part in
creB + CreC sensory histidine kinase - phosphorylated => CreB-Phosphorylated DNA-binding transcriptional regulator
phoB + CreC sensory histidine kinase - phosphorylated + PhoR sensory histidine kinase - phosphorylated => PhoB-Phosphorylated DNA-binding transcriptional dual regulator